Organism: Homo sapiens
Source: UniProt keyword, keyword

Members (311):
1. ABRAXAS1, ACTL6A, ACTL6B, AEBP2, ALKBH4, ANP32E, APBB1, ARID1A, ARID1B, ARID2, ARID4A, ARID4B, ASF1A, ASF1B, ASH1L, ASH2L, ASXL1, ATRX, ATXN7L3, BABAM1, BABAM2, BACC1, BAG6, BAHD1, BANP, BAP1, BAZ2A, BCOR, BCORL1, BEND3, BMI1, BPTF, BRCC3, BRD1, BRD2, BRD3, BRD4, BRD8, BRD9, BRDT, BRPF1, BRPF3, BUD23, CABIN1, CARM1, CBX2, CBX3, CBX4, CBX6, CBX7
2. CBX8, CECR2, CHAF1A, CHAF1B, CHD1, CHD2, CHD3, CHD4, CHD5, CHD6, CHD7, CHD8, CHD9, COPRS, CTCF, CTCFL, DAPK3, DAXX, DCAF1, DEK, DMAP1, DNAJC2, DNMT1, DNMT3A, DOT1L, DPF2, DPF3, DPPA3, DPY30, DTX3L, EED, EHMT1, EHMT2, EMSY, ENY2, EP400, EPC1, EPC2, EYA1, EYA2, EYA3, EYA4, EZH1, EZH2, FAM47E, FOXA1, FOXA2, FOXA3, GFI1B, H1-9P
3. HASPIN, HCFC1, HDAC1, HDAC11, HDAC2, HDAC3, HDAC4, HDAC5, HDAC6, HDAC7, HDAC8, HDAC9, HEMK2, HIRA, HIRIP3, HLTF, HMG20A, HMG20B, HMGN3, HMGN5, HNRNPU, IKZF1, ING2, ING3, ING4, ING5, JAK2, JARID2, JMJD1C, JMJD6, KANSL1, KANSL2, KANSL3, KAT5, KAT6A, KAT6B, KAT7, KAT8, KDM1A, KDM1B, KDM2A, KDM2B, KDM3A, KDM3B, KDM4A, KDM4B, KDM4C, KDM4D, KDM4E, KDM4F
4. KDM5A, KDM5B, KDM5C, KDM5D, KDM6A, KDM6B, KDM7A, KDM8, KMT2A, KMT2B, KMT2C, KMT2D, KMT2E, KMT5A, KMT5B, KMT5C, L3MBTL1, L3MBTL2, L3MBTL3, L3MBTL4, LOXL2, LRWD1, MACROH2A1, MACROH2A2, MBTD1, MCRS1, MEAF6, MEN1, METTL23, METTL4, MMS22L, MORF4L1, MORF4L2, MRGBP, MSL1, MSL2, MSL3, MSL3B, MTF2, MYSM1, NAA60, NCOR1, NPM2, NR3C1, NSD1, NSD2, NSD3, OGT, PADI4, PBRM1
5. PHF1, PHF13, PHF19, PHF2, PHF20, PHF21A, PHF8, PKN1, PRDM5, PRDM6, PRDM7, PRDM9, PRKAA1, PRKAA2, PRKCB, PRMT5, PRMT6, PRMT7, RAG1, RAG2, RB1, RBBP4, RBBP5, RBBP7, RBL1, RBL2, RCBTB1, RCCD1, RCOR1, RING1, RIOX1, RNF168, RNF20, RNF40, RNF8, RRP8, RSBN1, RSF1, RUVBL1, RUVBL2, SAMD1, SATB1, SATB2, SETD1A, SETD1B, SETD2, SETD5, SETD7, SETDB1, SETDB2
6. SETMAR, SFMBT1, SGF29, SIRT6, SIRT7, SMARCA1, SMARCA4, SMARCA5, SMARCAD1, SMARCB1, SMARCC1, SMARCC2, SMARCD1, SMARCD2, SMARCD3, SMARCE1, SMCHD1, SMYD2, SMYD3, SPIN1, SRCAP, SS18L1, STPG4, SUDS3, SUV39H1, SUV39H2, SUZ12, TBL1XR1, TDG, TDRD3, TET1, TET2, TET3, TLK1, TLK2, TONSL, TOX, TRIM28, TRRAP, TSPYL2, UBE2A, UBN1, UHRF1, UIMC1, USP16, USP21, USP22, USP3, USP49, UTP3
7. UTY, VPS72, WAC, WDR5, YEATS4, ZMYND11, ZMYND8, ZNF304, ZNF518A, ZNF518B, ZNHIT1

Category: Chromatin regulator